AMP biosynthesis via de novo pathway in Actinobacillus pleuropneumoniae serotype 7 (strain AP76)

Class: Purine metabolism

Sub-pathway: AMP from IMP
Step 1 of 2: Adenylosuccinate synthetase, gene purA (APP7_1133), UniProt B3H1V8, EC 6.3.4.4
  IMP + L-aspartate + GTP = N(6)-(1,2-dicarboxyethyl)-AMP + GDP + phosphate + 2 H(+) [RHEA:15753]
  Cofactors: Mg(2+)
  Location: Cytoplasm
  Evidence for the pathway: by sequence model
